2-isobutyl-3-methoxypyrazine
Sus scrofa, Comparative Toxicogenomics Database, MeSH C034376

2-isobutyl-3-methoxypyrazine binds to protein:
- OBP (PMID 10825538)
